# L-glutamate-5-semialdehyde N-acetyltransferase
KEGG ortholog K22842
Symbol: MRP
EC: 2.3.1.271

Reactions catalysed:
- Acetyl-CoA + L-Glutamate 5-semialdehyde <=> CoA + N-Acetyl-L-glutamate 5-semialdehyde (R12085)

Pathways:
- Arginine and proline metabolism (map00330)
- Metabolic pathways (map01100)
- Biosynthesis of secondary metabolites (map01110)

Functional classification:
- Enzymes > 2. Transferases > 2.3  Acyltransferases > 2.3.1  Transferring groups other than aminoacyl groups > 2.3.1.271  L-glutamate-5-semialdehyde N-acetyltransferase

Cross-references:
- COG: COG0456

References:
- Shichiri M et al. A novel acetyltransferase found in Saccharomyces cerevisiae Sigma1278b that detoxifies a proline analogue, azetidine-2-carboxylic acid. J Biol Chem 276:41998-2002 (2001) doi:10.1074/jbc.C100487200
- Nomura M and Takagi H. Role of the yeast acetyltransferase Mpr1 in oxidative stress: regulation of oxygen reactive species caused by a toxic proline catabolism intermediate. Proc Natl Acad Sci U S A 101:12616-21 (2004) doi:10.1073/pnas.0403349101
